RHEA:64648: cinnamoyl-CoA reductase

Enzyme classification: EC 1.2.1.44, cinnamoyl-CoA reductase
Equation: (E)-coniferaldehyde + NADP(+) + CoA = (E)-feruloyl-CoA + NADPH + H(+)
Left side:
- (E)-coniferaldehyde [coniferyl aldehyde]: CHEBI:16547; formula C10H10O3, charge 0; SMILES COc1cc(/C=C/C=O)ccc1O
- NADP(+) [NADP(3−)]: CHEBI:58349; formula C21H25N7O17P3, charge -3; SMILES NC(=O)c1ccc[n+]([C@@H]2O[C@H](COP(=O)([O-])OP(=O)([O-])OC[C@H]3O[C@@H](n4cnc5c(N)ncnc54)[C@H](OP(=O)([O-])[O-])[C@@H]3O)[C@@H](O)[C@H]2O)c1
- CoA [coenzyme A(4−)]: CHEBI:57287; formula C21H32N7O16P3S, charge -4; SMILES CC(C)(COP(=O)([O-])OP(=O)([O-])OC[C@H]1O[C@@H](n2cnc3c(N)ncnc32)[C@H](O)[C@@H]1OP(=O)([O-])[O-])[C@@H](O)C(=O)NCCC(=O)NCCS
Right side:
- (E)-feruloyl-CoA [trans-feruloyl-CoA(4−)]: CHEBI:87305; formula C31H40N7O19P3S, charge -4; SMILES COc1cc(/C=C/C(=O)SCCNC(=O)CCNC(=O)[C@H](O)C(C)(C)COP(=O)([O-])OP(=O)([O-])OC[C@H]2O[C@@H](n3cnc4c(N)ncnc43)[C@H](O)[C@@H]2OP(=O)([O-])[O-])ccc1O
- NADPH [NADPH(4−)]: CHEBI:57783; formula C21H26N7O17P3, charge -4; SMILES NC(=O)C1=CN([C@@H]2O[C@H](COP(=O)([O-])OP(=O)([O-])OC[C@H]3O[C@@H](n4cnc5c(N)ncnc54)[C@H](OP(=O)([O-])[O-])[C@@H]3O)[C@@H](O)[C@H]2O)C=CC1
- H(+) [hydron]: CHEBI:15378; formula H, charge 1; SMILES [H+]
Reaction SMILES (left to right): COC1=CC(/C=C/C=O)=CC=C1O.NC(=O)C1=CC=C[N+]([C@@H]2O[C@H](COP(=O)([O-])OP(=O)([O-])OC[C@H]3O[C@@H](N4C=NC5=C4N=CN=C5N)[C@H](OP(=O)([O-])[O-])[C@@H]3O)[C@@H](O)[C@H]2O)=C1.CC(C)(COP(=O)([O-])OP(=O)([O-])OC[C@H]1O[C@@H](N2C=NC3=C2N=CN=C3N)[C@H](O)[C@@H]1OP(=O)([O-])[O-])[C@@H](O)C(=O)NCCC(=O)NCCS>>COC1=C(O)C=CC(/C=C/C(=O)SCCNC(=O)CCNC(=O)[C@H](O)C(C)(C)COP(=O)([O-])OP(=O)([O-])OC[C@H]2O[C@@H](N3C=NC4=C3N=CN=C4N)[C@H](O)[C@@H]2OP(=O)([O-])[O-])=C1.NC(=O)C1=CN([C@@H]2O[C@H](COP(=O)([O-])OP(=O)([O-])OC[C@H]3O[C@@H](N4C=NC5=C4N=CN=C5N)[C@H](OP(=O)([O-])[O-])[C@@H]3O)[C@@H](O)[C@H]2O)C=CC1.[H+]
Status: approved, chemically balanced.
Cross-references: MetaCyc RXN-1106; KEGG R02193

Enzymes curated in Swiss-Prot (4 proteins, 2 organisms):
- Medicago truncatula (Barrel medic) (Medicago tribuloides): CCR1, Cinnamoyl-CoA reductase 1 (A0A072VDF2; physiological direction right-to-left; experimental; PMID:20876124); CAD2, Cinnamoyl-CoA reductase CAD2 (G7IYC1; physiological direction left-to-right; experimental; PMID:25217505); CCR2, Cinnamoyl-CoA reductase 2 (G7JEE5; physiological direction right-to-left; experimental; PMID:20876124)
- Petunia hybrida (Petunia): CCR1, Cinnamoyl-CoA reductase 1 (A0A059TC02; physiological direction right-to-left; experimental; PMID:24985707, PMID:25217505)

Literature: PMID:25217505, PMID:20876124
